Pseudouridine
Rattus norvegicus, Comparative Toxicogenomics Database, MeSH D011560

Effects on cell and tissue processes:
- [Genistein affects uridine metabolic process] which results in decreased abundance of Pseudouridine, in Plasma (PMID 39954026)
